Organism: Homo sapiens

Complexes listed under this subunit:
1. ARAF x2, [this subunit] x2 [PDB; PDB:9axm]
2. [this subunit], KSR2 [PDB, hu.MAP3; PDB:7umb]
3. [this subunit] x2, KSR1 x2 [PDB, hu.MAP, hu.MAP2; PDB:9axh]
4. RAF1 x2, [this subunit] x2 [PDB; PDB:9axc, PDB:9aya, PDB:9ay7]
5. KSR1-RAF1-MEK complex: RAF1, [this subunit], KSR1 [CORUM; PMID 18332145]
6. KSR1-BRAF-MEK complex: BRAF, [this subunit], KSR1 [CORUM; PMID 18332145]
7. KSR1-BRAF-MEK complex: BRAF, MAP2K2, [this subunit], KSR1 [Compleat; PMID 18332145]
8. KSR1-RAF1-MEK complex: RAF1, MAP2K2, [this subunit], KSR1 [Compleat; PMID 18332145]
9. p14-Mp1-MEK1 complex: [this subunit], LAMTOR3, LAMTOR2 [CORUM, Compleat; PMID 11266467]
10. [this subunit] x2 [PDB; PDB:7b7r, PDB:7b9l, PDB:7b94, PDB:5eym, PDB:7b3m, PDB:3vvh, PDB:5yt3, PDB:8yp4]
11. BRAF x4, [this subunit] x4 [PDB; PDB:7m0y, PDB:7m0t, PDB:7m0u, PDB:6pp9, PDB:7m0v, PDB:6u2g, PDB:9axx, PDB:9axy]
12. Ksr1-Mek-Braf complex, EGF induced: RAF1, ARAF, BRAF, MAP2K2, [this subunit], KSR2, KSR1 [Compleat; PMID 19541618]
13. HT_DM_Cluster119: ECEL1, MME, ECE2, KEL, MAP2K2, ECE1, PHEX, [this subunit], MMEL1, GOLGA1 [Compleat; PMID 22036573]
14. LGR4-RSPO supercomplex: WASL, DVL2, DIAPH1, MAP2K2, IQGAP1, PXN, [this subunit], PTK2, LGR4, RSPO3 [CORUM; PMID 24639526]
15. HH-Core: DISP2, DHH, GLI1, GLI3, PRKACA, AKT1, GSK3B, [this subunit], FOXC1, PTCH1, IHH, SHH, CSNK1A1L, DISP1, SMO, GLIS2, DISP3, SUFU, PTCH2 [Compleat]

Subunit: MAP2K1